# mmu-miR-136-5p

Organism: Mus musculus
Source: miRTarBase
Content: experimentally tested microRNA to target interactions; genes are those of the organism named

Repressed targets with strong evidence (1):
- Ino80 (INO80 complex subunit): Luciferase reporter assay (site AAAAAUCUUAAAUAAAAUGGAGU); PMID 35541894

Weak evidence from  brain, PMID 15854907 (1):
Rtl1

Weak evidence from HITS-CLIP, PMID 19536157 (2):
Lhfpl4, Aqp3

Weak evidence from HITS-CLIP, PMID 21258322 (14):
- Brip1 (BRCA1 interacting protein C-terminal helicase 1)
- Ctla2a (cytotoxic T lymphocyte-associated protein 2 alpha)
- Dpy19l1 (dpy-19 like C-mannosyltransferase 1)
- Epb41l1 (erythrocyte membrane protein band 4.1 like 1)
- Esp6 (exocrine gland secreted peptide 6)
- Galnt13 (polypeptide N-acetylgalactosaminyltransferase 13)
- Idua (iduronidase, alpha-L)
- Mcmdc2 (minichromosome maintenance domain containing 2)
- Mtmr4 (myotubularin related protein 4)
- Mysm1 (myb-like, SWIRM and MPN domains 1)
- Olig3 (oligodendrocyte transcription factor 3)
- Stk11ip (serine/threonine kinase 11 interacting protein)
- Trim43b (tripartite motif-containing 43B)
- Vmn1r58 (vomeronasal 1 receptor 58)

Weak evidence from HITS-CLIP, PMID 23142080 (3):
- Cpeb3 (cytoplasmic polyadenylation element binding protein 3)
- Uba6 (ubiquitin-like modifier activating enzyme 6)
- B3galt5 (UDP-Gal:betaGlcNAc beta 1,3-galactosyltransferase, polypeptide 5)

Weak evidence from HITS-CLIP, PMID 25083871 (3):
Cflar, Cntn2, Fut9
